MNXR118670: reaction in the MetaNetX namespace

Reaction: saturated 1-archaetidyl-D-myo-inositol (MNXM149188) + phosphate (MNXM9) = saturated 1-archaetidyl-1D-myo-inositol 3-phosphate (MNXM728778) + H2O (WATER)
Mass and charge balanced.
Compounds:
- saturated 1-archaetidyl-D-myo-inositol (MNXM149188; chebi:74007), C49H98O11P, charge -1, SMILES CC(C)CCC[C@@H](C)CCC[C@@H](C)CCC[C@@H](C)CCOC[C@@H](COP(=O)([O-])O[C@@H]1[C@H](O)[C@H](O)[C@@H](O)[C@H](O)[C@H]1O)OCC[C@H](C)CCC[C@H](C)CCC[C@H](C)CCCC(C)C
- phosphate (MNXM9; chebi:43474), HO4P, charge -2, SMILES [H]OP(=O)([O-])[O-]
- saturated 1-archaetidyl-1D-myo-inositol 3-phosphate (MNXM728778; chebi:74006), C49H97O14P2, charge -3, SMILES CC(C)CCC[C@@H](C)CCC[C@@H](C)CCC[C@@H](C)CCOC[C@@H](COP(=O)([O-])O[C@@H]1[C@H](O)[C@H](OP(=O)([O-])[O-])[C@@H](O)[C@H](O)[C@H]1O)OCC[C@H](C)CCC[C@H](C)CCC[C@H](C)CCCC(C)C
- H2O (WATER; mnx:WATER), H2O, charge 0, SMILES [H]O[H]

The same reaction in each source database:
- MetaCyc RXN-14404: 2,3-bis-O-phytanyl-sn-glycero-1-phospho-1'-myo-inositol 3-phosphate + H2O => 2,3-bis-O-phytanyl-sn-glycero-1-phospho-1'-myo-inositol + phosphate
- ModelSEED rxn47256: H2O + 1-saturated archaetidyl-1D-myo-inositol 3-phosphate = Phosphate + 2,3-O-diphytanyl-sn-glycero-1-phospho-myo-inositol
